MNXR107493: ubiquitin-C-terminal-thiolester hydrolase

Reaction: Ubiquitin C-terminal thiolester + H2O = a thiol + Ubiquitin
Not balanced or not checked.
Compounds:
- Ubiquitin C-terminal thiolester (MNXM13207; keggC:C04090)
- H2O (WATER; mnx:WATER), H2O, charge 0, SMILES [H]O[H]
- a thiol (MNXM54; chebi:29256), H4S*, charge 0, SMILES [H]S[*]([H])([H])[H]
- Ubiquitin (MNXM906; keggC:C00496)
EC numbers: 3.1.2.15 (Deleted entry); 3.4.19.12 (ubiquitinyl hydrolase 1)

The same reaction in each source database:
- KEGG R02418 (ubiquitin-C-terminal-thiolester hydrolase): Ubiquitin C-terminal thiolester + H2O <=> Ubiquitin + Thiol
- ModelSEED rxn06163 (Ubiquitin-C-terminal-thiolester hydrolase; R02418; R_Ubiquitin_C_terminal_thiolester_hydrolase): H2O + Ubiquitin C-terminal thiolester = Thiol + Ubiquitin
- ModelSEED rxn31431 (R_Ubiquitin_C_terminal_thiolester_hydrolase; R_R02418_m; Ubiquitin-C-terminal-thiolester hydrolase): H2O + Ubiquitin C-terminal thiolester = Thiol + Ubiquitin
